# N-Nitrosoguvacoline
KEGG compound C19482

## Properties
  Formula: C7H10N2O3
  Exact mass: 170.0691
  Mol weight: 170.1659

## Cross-references
  CAS: 55557-02-3
  PubChem: 124490154
  ChEBI: 82512
